Reaction catalysed:
- D-glyceraldehyde 3-phosphate + pyruvate + H(+) = 1-deoxy-D-xylulose 5-phosphate + CO2
Rhea reactions: D-glyceraldehyde 3-phosphate + pyruvate + H(+) = 1-deoxy-D-xylulose 5-phosphate + CO2 (RHEA:12605)
Cofactors recorded on its proteins: Mg(2+) (524), thiamine diphosphate (524)
Pathways recorded on its proteins:
- Metabolic intermediate biosynthesis; 1-deoxy-D-xylulose 5-phosphate biosynthesis; 1-deoxy-D-xylulose 5-phosphate from D-glyceraldehyde 3-phosphate and pyruvate (524)

- Leptospira interrogans serogroup Icterohaemorrhagiae serovar copenhageni (strain Fiocruz L1-130): dxs (Q72U01)
- Leptothrix cholodnii (strain ATCC 51168 / LMG 8142 / SP-6) (Leptothrix discophora (strain SP-6)): dxs (B1Y2X5)
- Listeria innocua serovar 6a (strain ATCC BAA-680 / CLIP 11262): dxs (Q92BZ0)
- Listeria monocytogenes serotype 4b (strain CLIP80459): dxs (C1L2S1)
- Listeria monocytogenes serotype 4b (strain F2365): dxs (Q71ZV7)
- Listeria monocytogenes serovar 1/2a (strain ATCC BAA-679 / EGD-e): dxs (Q8Y7C1)
- Listeria welshimeri serovar 6b (strain ATCC 35897 / DSM 20650 / CCUG 15529 / CIP 8149 / NCTC 11857 / SLCC 5334 / V8): dxs (A0AIG6)
- Lysinibacillus sphaericus (strain C3-41): dxs (B1HRX4)
- Macrococcoides caseolyticum (strain JCSC5402) (Macrococcus caseolyticus): dxs (B9E6Q6)
- Magnetococcus marinus (strain ATCC BAA-1437 / JCM 17883 / MC-1): dxs (A0L6H3)
- Malacoplasma penetrans (strain HF-2) (Mycoplasma penetrans): dxs (Q8EWX7)
- Mannheimia succiniciproducens (strain KCTC 0769BP / MBEL55E): dxs (Q65TP4)
- Maricaulis maris (strain MCS10) (Caulobacter maris): dxs (Q0ARE5)
- Marinomonas sp. (strain MWYL1): dxs (A6VUE5)
- Mesorhizobium japonicum (strain LMG 29417 / CECT 9101 / MAFF 303099) (Mesorhizobium loti (strain MAFF 303099)): dxs (Q985Y3)
- Methylacidiphilum infernorum (isolate V4) (Methylokorus infernorum (strain V4)): dxs (B3DW88)
- Methylibium petroleiphilum (strain ATCC BAA-1232 / LMG 22953 / PM1): dxs (A2SJ46)
- Methylobacillus flagellatus (strain ATCC 51484 / DSM 6875 / VKM B-1610 / KT): dxs (Q1GZD7)
- Methylococcus capsulatus (strain ATCC 33009 / NCIMB 11132 / Bath): dxs (Q60AN1)
- Microcystis aeruginosa (strain NIES-843 / IAM M-2473): dxs (B0JL88)
- Moorella thermoacetica (strain ATCC 39073 / JCM 9320): dxs (Q2RIB9)
- Mycobacterium avium (strain 104): dxs (A0QIL6)
- Mycobacterium bovis (strain ATCC BAA-935 / AF2122/97): dxs (P0A555)
- Mycobacterium bovis (strain BCG / Pasteur 1173P2): dxs (A1KM20)
- Mycobacterium bovis (strain BCG / Tokyo 172 / ATCC 35737 / TMC 1019): dxs (C1AFE1)
- Mycobacterium leprae (strain Br4923): dxs (B8ZQW9)
- Mycobacterium leprae (strain TN): dxs (Q50000)
- Mycobacterium sp. (strain JLS): dxs (A3PYK6)
- Mycobacterium sp. (strain KMS): dxs (A1UF44)
- Mycobacterium sp. (strain MCS): dxs (Q1B9W8)
- Mycobacterium tuberculosis (strain ATCC 25177 / H37Ra): dxs (A5U634)
- Mycobacterium tuberculosis (strain ATCC 25618 / H37Rv): dxs (P9WNS3)
- Mycobacterium tuberculosis (strain CDC 1551 / Oshkosh): dxs (P9WNS2)
- Mycobacterium ulcerans (strain Agy99): dxs (A0PT40)
- Mycobacteroides abscessus (strain ATCC 19977 / DSM 44196 / CCUG 20993 / CIP 104536 / JCM 13569 / NCTC 13031 / TMC 1543 / L948) (Mycobacterium abscessus): dxs (B1MCU7)
- Mycolicibacterium gilvum (strain PYR-GCK) (Mycobacterium gilvum (strain PYR-GCK)): dxs (A4TCS5)
- Mycolicibacterium paratuberculosis (strain ATCC BAA-968 / K-10) (Mycobacterium paratuberculosis): dxs (Q73W57)
- Mycolicibacterium smegmatis (strain ATCC 700084 / mc(2)155) (Mycobacterium smegmatis): dxs (A0QW19)
- Mycolicibacterium vanbaalenii (strain DSM 7251 / JCM 13017 / BCRC 16820 / KCTC 9966 / NRRL B-24157 / PYR-1) (Mycobacterium vanbaalenii): dxs (A1T7Z0)
- Myxococcus xanthus (strain DK1622): dxs (Q1D3G4)
- Natranaerobius thermophilus (strain ATCC BAA-1301 / DSM 18059 / JW/NM-WN-LF): dxs (B2A526)
- Neisseria gonorrhoeae (strain ATCC 700825 / FA 1090): dxs (Q5FAI2)
- Neisseria gonorrhoeae (strain NCCP11945): dxs (B4RNW6)
- Neisseria meningitidis serogroup A / serotype 4A (strain DSM 15465 / Z2491): dxs (Q9JW13)
- Neisseria meningitidis serogroup B (strain ATCC BAA-335 / MC58): dxs (Q9JXV7)
- Neisseria meningitidis serogroup C (strain 053442): dxs (A9M1G3)
- Neisseria meningitidis serogroup C / serotype 2a (strain ATCC 700532 / DSM 15464 / FAM18): dxs (A1KS32)
- Nitratidesulfovibrio vulgaris (strain ATCC 29579 / DSM 644 / CCUG 34227 / NCIMB 8303 / VKM B-1760 / Hildenborough) (Desulfovibrio vulgaris): dxs (Q72CD3)
- Nitratidesulfovibrio vulgaris (strain DP4) (Desulfovibrio vulgaris): dxs (A1VE69)
- Nitratiruptor sp. (strain SB155-2): dxs (A6Q1Z6)
- Nitrobacter hamburgensis (strain DSM 10229 / NCIMB 13809 / X14): dxs (Q1QQ40)
- Nitrobacter winogradskyi (strain ATCC 25391 / DSM 10237 / CIP 104748 / NCIMB 11846 / Nb-255): dxs (Q3SUZ1)
- Nitrosococcus oceani (strain ATCC 19707 / BCRC 17464 / JCM 30415 / NCIMB 11848 / C-107): dxs (Q3JAD1)
- Nitrosomonas europaea (strain ATCC 19718 / CIP 103999 / KCTC 2705 / NBRC 14298): dxs (Q82VD3)
- Nitrosomonas eutropha (strain DSM 101675 / C91 / Nm57): dxs (Q0AFY6)
- Nitrosospira multiformis (strain ATCC 25196 / NCIMB 11849 / C 71): dxs (Q2YCH7)
- Nocardia farcinica (strain IFM 10152): dxs (Q5YTA2)
- Nocardioides sp. (strain ATCC BAA-499 / JS614): dxs (A1SKM6)
- Nostoc punctiforme (strain ATCC 29133 / PCC 73102): dxs (B2J5P1)
- Nostoc sp. (strain PCC 7120 / SAG 25.82 / UTEX 2576): dxs (Q8YZ80)
- Novosphingobium aromaticivorans (strain ATCC 700278 / DSM 12444 / CCUG 56034 / CIP 105152 / NBRC 16084 / F199): dxs (Q2GC13)
- Oleidesulfovibrio alaskensis (strain ATCC BAA-1058 / DSM 17464 / G20) (Desulfovibrio alaskensis): dxs (Q30Z99)
- Oryza sativa subsp. japonica (Rice): CLA1 (O22567), Os07g0190000 (Q6YU51)
- Paenarthrobacter aurescens (strain TC1): dxs (A1R5N7)
- Parabacteroides distasonis (strain ATCC 8503 / DSM 20701 / CIP 104284 / JCM 5825 / NCTC 11152): dxs (A6LFB9)
- Paraburkholderia phymatum (strain DSM 17167 / CIP 108236 / LMG 21445 / STM815) (Burkholderia phymatum): dxs (B2JP68)
- Paraburkholderia xenovorans (strain LB400): dxs (Q13RX1)
- Paracidovorax citrulli (strain AAC00-1) (Acidovorax citrulli): dxs (A1TNR1)
- Parafrankia sp. (strain EAN1pec): dxs (A8L0K9)
- Paramagnetospirillum magneticum (strain ATCC 700264 / AMB-1) (Magnetospirillum magneticum): dxs (Q2W367)
- Parasynechococcus marenigrum (strain WH8102): dxs (Q7U6P6)
- Pasteurella multocida (strain Pm70): dxs (P57848)
- Pectobacterium atrosepticum (strain SCRI 1043 / ATCC BAA-672) (Erwinia carotovora subsp. atroseptica): dxs (Q6D844)
- Pectobacterium carotovorum subsp. carotovorum (strain PC1): dxs (C6DB37)
- Pelagibacter ubique (strain HTCC1062): dxs (Q4FN07)
- Pelotomaculum thermopropionicum (strain DSM 13744 / JCM 10971 / SI): dxs (A5D2Z6)
- Phenylobacterium zucineum (strain HLK1): dxs (B4RGW0)
- Phocaeicola vulgatus (strain ATCC 8482 / DSM 1447 / JCM 5826 / CCUG 4940 / NBRC 14291 / NCTC 11154) (Bacteroides vulgatus): dxs (A6L175)
- Photobacterium profundum (strain SS9): dxs (Q6LU07)
- Photorhabdus laumondii subsp. laumondii (strain DSM 15139 / CIP 105565 / TT01) (Photorhabdus luminescens subsp. laumondii): dxs (Q7N0J7)
- Picosynechococcus sp. (strain ATCC 27264 / PCC 7002 / PR-6) (Agmenellum quadruplicatum): dxs (B1XKC5)
- Polaromonas naphthalenivorans (strain CJ2): dxs (A1VMD7)
- Polaromonas sp. (strain JS666 / ATCC BAA-500): dxs (Q12CQ9)
- Porphyromonas gingivalis (strain ATCC 33277 / DSM 20709 / CIP 103683 / JCM 12257 / NCTC 11834 / 2561): dxs (B2RMK4)
- Porphyromonas gingivalis (strain ATCC BAA-308 / W83): dxs (Q7MSZ3)
- Prochlorococcus marinus (strain AS9601): dxs (A2BR27)
- Prochlorococcus marinus (strain MIT 9211): dxs (A9BAC1)
- Prochlorococcus marinus (strain MIT 9215): dxs (A8G4R9)
- Prochlorococcus marinus (strain MIT 9301): dxs (A3PCV0)
- Prochlorococcus marinus (strain MIT 9303): dxs (A2C9X1)
- Prochlorococcus marinus (strain MIT 9312): dxs (Q31AZ2)
- Prochlorococcus marinus (strain MIT 9313): dxs (Q7V7Q3)
- Prochlorococcus marinus (strain MIT 9515): dxs (A2BWN6)
- Prochlorococcus marinus (strain NATL1A): dxs (A2C220)
- Prochlorococcus marinus (strain NATL2A): dxs (Q46L36)
- Prochlorococcus marinus (strain SARG / CCMP1375 / SS120): dxs (Q7VC14)
- Prochlorococcus marinus subsp. pastoris (strain CCMP1986 / NIES-2087 / MED4): dxs (Q7V1G6)
- Proteus mirabilis (strain HI4320): dxs (B4EU31)
- Protochlamydia amoebophila (strain UWE25): dxs (Q6MDK6)
- Pseudarthrobacter chlorophenolicus (strain ATCC 700700 / DSM 12829 / CIP 107037 / JCM 12360 / KCTC 9906 / NCIMB 13794 / A6) (Arthrobacter chlorophenolicus): dxs (B8HH36)
- Pseudoalteromonas atlantica (strain T6c / ATCC BAA-1087): dxs (Q15W93)
- Pseudoalteromonas translucida (strain TAC 125): dxs (Q3II09)
- Pseudomonas aeruginosa (strain ATCC 15692 / DSM 22644 / CIP 104116 / JCM 14847 / LMG 12228 / 1C / PRS 101 / PAO1): dxs (Q9KGU7)
- Pseudomonas aeruginosa (strain LESB58): dxs (B7V7R4)
- Pseudomonas aeruginosa (strain UCBPP-PA14): dxs (Q02SL1)
- Pseudomonas entomophila (strain DSM 28517 / CCUG 61470 / CECT 7985 / L48): dxs (Q1IFL1)
- Pseudomonas fluorescens (strain ATCC BAA-477 / NRRL B-23932 / Pf-5): dxs (Q4K5A5)
- Pseudomonas fluorescens (strain Pf0-1): dxs (Q3K660)
- Pseudomonas fluorescens (strain SBW25): dxs (C3K2R1)
- Pseudomonas paraeruginosa (strain DSM 24068 / PA7) (Pseudomonas aeruginosa (strain PA7)): dxs (A6V058)
- Pseudomonas putida (strain ATCC 47054 / DSM 6125 / CFBP 8728 / NCIMB 11950 / KT2440): dxs (Q88QG7)
- Pseudomonas putida (strain ATCC 700007 / DSM 6899 / JCM 31910 / BCRC 17059 / LMG 24140 / F1): dxs (A5VXW9)
- Pseudomonas putida (strain GB-1): dxs (B0KL79)
- Pseudomonas putida (strain W619): dxs (B1J3G4)
- Pseudomonas savastanoi pv. phaseolicola (strain 1448A / Race 6) (Pseudomonas syringae pv. phaseolicola (strain 1448A / Race 6)): dxs (Q48NX0)
- Pseudomonas syringae pv. syringae (strain B728a): dxs (Q4ZYU8)
- Pseudomonas syringae pv. tomato (strain ATCC BAA-871 / DC3000): dxs (Q889Q1)
- Psychrobacter arcticus (strain DSM 17307 / VKM B-2377 / 273-4): dxs (Q4FV64)
- Psychrobacter cryohalolentis (strain ATCC BAA-1226 / DSM 17306 / VKM B-2378 / K5): dxs (Q1QE74)
- Psychromonas ingrahamii (strain DSM 17664 / CCUG 51855 / 37): dxs (A1SWW6)
- Ralstonia nicotianae (strain ATCC BAA-1114 / GMI1000) (Ralstonia solanacearum): dxs (Q8XX95)
- Ralstonia pickettii (strain 12J): dxs (B2U930)
- Renibacterium salmoninarum (strain ATCC 33209 / DSM 20767 / JCM 11484 / NBRC 15589 / NCIMB 2235): dxs (A9WRA9)
- Rhizobium etli (strain ATCC 51251 / DSM 11541 / JCM 21823 / NBRC 15573 / CFN 42): dxs (Q2KBR2)
- Rhizobium etli (strain CIAT 652): dxs (B3PS68)
- Rhizobium johnstonii (strain DSM 114642 / LMG 32736 / 3841) (Rhizobium leguminosarum bv. viciae): dxs (Q1MKN4)
- Rhizobium leguminosarum bv. trifolii (strain WSM2304): dxs (B5ZS68)
- Rhizobium meliloti (strain 1021) (Ensifer meliloti) (Sinorhizobium meliloti): dxs (Q92RJ1)
- Rhizobium rhizogenes (strain K84 / ATCC BAA-868) (Agrobacterium radiobacter): dxs (B9JAL7)
- Rhizorhabdus wittichii (strain DSM 6014 / CCUG 31198 / JCM 15750 / NBRC 105917 / EY 4224 / RW1) (Sphingomonas wittichii): dxs (A5V6A9)
- Rhodobacter capsulatus (Rhodopseudomonas capsulata): dxs (P26242)
- Rhodococcus erythropolis (strain PR4 / NBRC 100887): dxs (C0ZYV9)
- Rhodococcus jostii (strain RHA1): dxs (Q0S1H1)
- Rhodopirellula baltica (strain DSM 10527 / NCIMB 13988 / SH1): dxs (Q7UWB7)
- Rhodopseudomonas palustris (strain ATCC BAA-98 / CGA009): dxs (Q6NB76)
- Rhodopseudomonas palustris (strain BisA53): dxs (Q07SR3)
- Rhodopseudomonas palustris (strain BisB18): dxs (Q21A74)
- Rhodopseudomonas palustris (strain BisB5): dxs (Q130G7)
- Rhodopseudomonas palustris (strain HaA2): dxs (Q2IRL7)
- Rhodopseudomonas palustris (strain TIE-1): dxs (B3QFY7)
- Rhodospirillum centenum (strain ATCC 51521 / SW): dxs (B6IRB5)
- Rhodospirillum rubrum (strain ATCC 11170 / ATH 1.1.1 / DSM 467 / LMG 4362 / NCIMB 8255 / S1): dxs1 (Q2RYD6), dxs2 (Q2RR29)
- Rippkaea orientalis (strain PCC 8801 / RF-1) (Cyanothece sp. (strain PCC 8801)): dxs (B7JVJ6)
- Roseobacter denitrificans (strain ATCC 33942 / OCh 114) (Erythrobacter sp. (strain OCh 114)) (Roseobacter denitrificans): dxs1 (Q16DV7), dxs2 (Q16CP0)
- Ruegeria pomeroyi (strain ATCC 700808 / DSM 15171 / DSS-3) (Silicibacter pomeroyi): dxs (Q5LX42)
- Ruegeria sp. (strain TM1040) (Silicibacter sp.): dxs (Q1GCG4)
- Saccharophagus degradans (strain 2-40 / ATCC 43961 / DSM 17024): dxs (Q21F93)
- Saccharopolyspora erythraea (strain ATCC 11635 / DSM 40517 / JCM 4748 / NBRC 13426 / NCIMB 8594 / NRRL 2338): dxs (A4FAQ5)
- Salmonella agona (strain SL483): dxs (B5EXG3)
- Salmonella arizonae (strain ATCC BAA-731 / CDC346-86 / RSK2980): dxs (A9MM42)
- Salmonella choleraesuis (strain SC-B67): dxs (Q57SE2)
- Salmonella dublin (strain CT_02021853): dxs (B5FKS7)
- Salmonella enteritidis PT4 (strain P125109): dxs (B5QTH0)
- Salmonella gallinarum (strain 287/91 / NCTC 13346): dxs (B5R6S3)
- Salmonella heidelberg (strain SL476): dxs (B4T8R3)
- Salmonella newport (strain SL254): dxs (B4SWR4)
- Salmonella paratyphi A (strain AKU_12601): dxs (B5BDB0)
- Salmonella paratyphi A (strain ATCC 9150 / SARB42): dxs (Q5PFR6)
- Salmonella paratyphi B (strain ATCC BAA-1250 / SPB7): dxs (A9MX09)
- Salmonella paratyphi C (strain RKS4594): dxs (C0Q7U7)
- Salmonella schwarzengrund (strain CVM19633): dxs (B4TMA2)
- Salmonella typhi: dxs (Q8Z8X3)
- Salmonella typhimurium (strain LT2 / SGSC1412 / ATCC 700720): dxs (Q8ZRD1)
- Serratia proteamaculans (strain 568): dxs (A8GAP2)
- Shewanella amazonensis (strain ATCC BAA-1098 / SB2B): dxs (A1S8D4)
- Shewanella baltica (strain OS155 / ATCC BAA-1091): dxs (A3D2B2)
- Shewanella baltica (strain OS185): dxs (A6WL04)
- Shewanella baltica (strain OS195): dxs (A9KTL5)
- Shewanella baltica (strain OS223): dxs (B8EAU7)
- Shewanella denitrificans (strain OS217 / ATCC BAA-1090 / DSM 15013): dxs (Q12L26)
- Shewanella frigidimarina (strain NCIMB 400): dxs (Q07ZD4)
- Shewanella halifaxensis (strain HAW-EB4): dxs (B0TQ36)
- Shewanella loihica (strain ATCC BAA-1088 / PV-4): dxs (A3QGN9)
- Shewanella oneidensis (strain ATCC 700550 / JCM 31522 / CIP 106686 / LMG 19005 / NCIMB 14063 / MR-1): dxs (Q8EGR9)
- Shewanella pealeana (strain ATCC 700345 / ANG-SQ1): dxs (A8H6X1)
- Shewanella piezotolerans (strain WP3 / JCM 13877): dxs (B8CS19)
- Shewanella putrefaciens (strain CN-32 / ATCC BAA-453): dxs (A4Y4X0)
- Shewanella sediminis (strain HAW-EB3): dxs (A8FYL0)
- Shewanella sp. (strain ANA-3): dxs (A0KZA9)
- Shewanella sp. (strain MR-4): dxs (Q0HGL5)
- Shewanella sp. (strain MR-7): dxs (Q0HSW6)
- Shewanella sp. (strain W3-18-1): dxs (A1RLV3)
- Shewanella woodyi (strain ATCC 51908 / MS32): dxs (B1KQY8)
- Shigella boydii serotype 18 (strain CDC 3083-94 / BS512): dxs (B2U4M3)
- Shigella boydii serotype 4 (strain Sb227): dxs (Q325I1)
- Shigella dysenteriae serotype 1 (strain Sd197): dxs (Q32JH8)
- Shigella flexneri: dxs (Q83SG2)
- Shigella sonnei (strain Ss046): dxs (Q3Z4Y9)
- Shouchella clausii (strain KSM-K16) (Alkalihalobacillus clausii): dxs (Q5WF63)
- Sodalis glossinidius (strain morsitans): dxs (Q2NV94)
- Sphingopyxis alaskensis (strain DSM 13593 / LMG 18877 / RB2256) (Sphingomonas alaskensis): dxs (Q1GQK9)
- Stenotrophomonas maltophilia (strain K279a): dxs (B2FN57)
- Streptomyces avermitilis (strain ATCC 31267 / DSM 46492 / JCM 5070 / NBRC 14893 / NCIMB 12804 / NRRL 8165 / MA-4680): dxs1 (Q82ML4), dxs2 (Q82KW8)
- Streptomyces coelicolor (strain ATCC BAA-471 / A3(2) / M145): dxs1 (Q9X7W3), dxs2 (Q8CJP7)
- Streptomyces griseus subsp. griseus (strain JCM 4626 / CBS 651.72 / NBRC 13350 / KCC S-0626 / ISP 5235): dxs (B1VWJ8)
- Streptomyces sp. (strain CL190): dxs (Q9RBN6)
- Stutzerimonas stutzeri (strain A1501) (Pseudomonas stutzeri): dxs (A4VQS8)
- Sulfurimonas denitrificans (strain ATCC 33889 / DSM 1251) (Thiomicrospira denitrificans (strain ATCC 33889 / DSM 1251)): dxs (Q30TC5)
- Symbiobacterium thermophilum (strain DSM 24528 / JCM 14929 / IAM 14863 / T): dxs (Q67NB6)
- Synechococcus elongatus (strain ATCC 33912 / PCC 7942 / FACHB-805) (Anacystis nidulans R2): dxs (Q8GAA0)
- Synechococcus sp. (strain ATCC 27144 / PCC 6301 / SAUG 1402/1) (Anacystis nidulans): dxs (Q9R6S7)
- Synechococcus sp. (strain CC9311): dxs (Q0IAA6)
- Synechococcus sp. (strain CC9605): dxs (Q3AJP8)
- Synechococcus sp. (strain CC9902): dxs (Q3AXZ4)
- Synechococcus sp. (strain JA-2-3B'a(2-13)) (Cyanobacteria bacterium Yellowstone B-Prime): dxs (Q2JK64)
- Synechococcus sp. (strain JA-3-3Ab) (Cyanobacteria bacterium Yellowstone A-Prime): dxs (Q2JTX2)
- Synechococcus sp. (strain RCC307): dxs (A5GTT4)
- Synechococcus sp. (strain WH7803): dxs (A5GL34)
- Synechocystis sp. (strain ATCC 27184 / PCC 6803 / Kazusa): dxs (P73067)
- Syntrophomonas wolfei subsp. wolfei (strain DSM 2245B / Goettingen): dxs (Q0AZE2)
- Syntrophotalea carbinolica (strain DSM 2380 / NBRC 103641 / GraBd1) (Pelobacter carbinolicus): dxs (Q3A3Z6)
- Syntrophus aciditrophicus (strain SB): dxs (Q2LUA7)
- Thermobifida fusca (strain YX): dxs (Q47NL9)
- Thermomicrobium roseum (strain ATCC 27502 / DSM 5159 / P-2): dxs (B9L1L6)
- Thermosynechococcus vestitus (strain NIES-2133 / IAM M-273 / BP-1): dxs (Q8DL74)
- Thermotoga maritima (strain ATCC 43589 / DSM 3109 / JCM 10099 / NBRC 100826 / MSB8): dxs (Q9X291)
- Thermotoga petrophila (strain ATCC BAA-488 / DSM 13995 / JCM 10881 / RKU-1): dxs (A5ILK2)
- Thermotoga sp. (strain RQ2): dxs (B1LAQ3)
- Thermus thermophilus (strain ATCC 27634 / DSM 579 / HB8): dxs (Q5SMD7)
- Thermus thermophilus (strain ATCC BAA-163 / DSM 7039 / HB27): dxs (Q72H81)
- Thioalkalivibrio sulfidiphilus (strain HL-EbGR7): dxs (B8GN62)
- Thiobacillus denitrificans (strain ATCC 25259 / T1): dxs (Q3SKF1)
- Treponema denticola (strain ATCC 35405 / DSM 14222 / CIP 103919 / JCM 8153 / KCTC 15104): dxs (Q73LF4)
- Treponema pallidum (strain DSM 117211 / Nichols): dxs (O83796)
- Treponema pallidum subsp. pallidum (strain SS14): dxs (B2S462)
- Trichodesmium erythraeum (strain IMS101): dxs (Q10ZY2)
- Trichormus variabilis (strain ATCC 29413 / PCC 7937) (Anabaena variabilis): dxs (Q3M4F6)
- Tropheryma whipplei (strain TW08/27) (Whipple's bacillus): dxs (Q83I20)
- Tropheryma whipplei (strain Twist) (Whipple's bacillus): dxs (Q83G46)
- Verminephrobacter eiseniae (strain EF01-2): dxs (A1WN06)
- Vibrio atlanticus (strain LGP32) (Vibrio splendidus (strain Mel32)): dxs (B7VJA1)
- Vibrio campbellii (strain ATCC BAA-1116): dxs (A7MYC6)
- Vibrio cholerae serotype O1 (strain ATCC 39315 / El Tor Inaba N16961): dxs (Q9KTL3)
- Vibrio cholerae serotype O1 (strain ATCC 39541 / Classical Ogawa 395 / O395): dxs (A5F331)
- Vibrio cholerae serotype O1 (strain M66-2): dxs (C3LTD9)
- Vibrio parahaemolyticus serotype O3:K6 (strain RIMD 2210633): dxs (Q87RU0)
- Vibrio vulnificus (strain CMCP6): dxs (Q8DFA3)
- Vibrio vulnificus (strain YJ016): dxs (Q7MN49)
- Wigglesworthia glossinidia brevipalpis: dxs (Q8D357)
- Wolinella succinogenes (strain ATCC 29543 / DSM 1740 / CCUG 13145 / JCM 31913 / LMG 7466 / NCTC 11488 / FDC 602W) (Vibrio succinogenes): dxs (Q7M7Z0)
- Xanthobacter versatilis: dxs (A7IPK6)
- Xanthomonas campestris pv. campestris (strain 8004): dxs (Q4UW29)
- Xanthomonas campestris pv. campestris (strain ATCC 33913 / DSM 3586 / NCPPB 528 / LMG 568 / P 25): dxs (Q8P815)
- Xanthomonas citri pv. citri (strain 306): dxs (Q8PJG7)
- Xanthomonas euvesicatoria pv. vesicatoria (strain 85-10) (Xanthomonas campestris pv. vesicatoria): dxs (Q3BRW8)
- Xanthomonas oryzae pv. oryzae (strain KACC10331 / KXO85): dxs (Q5H1A0)
- Xanthomonas oryzae pv. oryzae (strain MAFF 311018): dxs (Q2P472)
- Xanthomonas oryzae pv. oryzae (strain PXO99A): dxs (B2SQV8)
- Xylella fastidiosa (strain 9a5c): dxs (Q9PB95)
- Xylella fastidiosa (strain M12): dxs (B0U3E1)
- Xylella fastidiosa (strain M23): dxs (B2I607)
- Xylella fastidiosa (strain Temecula1 / ATCC 700964): dxs (Q87C03)
- Yersinia enterocolitica serotype O:8 / biotype 1B (strain NCTC 13174 / 8081): dxs (A1JNR7)
- Yersinia pestis: dxs (Q8ZC45)
- Yersinia pestis (strain Pestoides F): dxs (A4TPG2)
- Yersinia pestis bv. Antiqua (strain Angola): dxs (A9QZS3)
- Yersinia pestis bv. Antiqua (strain Antiqua): dxs (Q1C4I9)
- Yersinia pestis bv. Antiqua (strain Nepal516): dxs (Q1CL87)
- Yersinia pseudotuberculosis serotype I (strain IP32953): dxs (Q66DV4)
- Yersinia pseudotuberculosis serotype IB (strain PB1/+): dxs (B2K6T7)
- Yersinia pseudotuberculosis serotype O:1b (strain IP 31758): dxs (A7FLE4)
- Yersinia pseudotuberculosis serotype O:3 (strain YPIII): dxs (B1JID8)
- Zymomonas mobilis subsp. mobilis (strain ATCC 31821 / ZM4 / CP4): dxs1 (Q5NN52), dxs2 (Q5NM38)

This is EC 2.2.1.7, 1-deoxy-D-xylulose-5-phosphate synthase.
Other names: 1-deoxy-D-xylulose-5-phosphate pyruvate-lyase (carboxylating); 1-deoxyxylulose-5-phosphate synthase; DXP-synthase
Class: Transferases (EC 2.-.-.-) > Transferring aldehyde or ketonic groups (EC 2.2.-.-) > Transketolases and transaldolases (EC 2.2.1.-)
Comments:
- The enzyme forms part of an alternative nonmevalonate pathway for terpenoid biosynthesis.
- Formerly EC 4.1.3.37. (part 2 of 2)
